fluxapyroxad
Rattus norvegicus, Comparative Toxicogenomics Database, MeSH C000591719

Effects on cell and tissue processes:
- fluxapyroxad analog results in increased DNA synthesis involved in DNA replication, in Hepatocytes, Cells, Cultured (PMID 32027962)
- NR1I3 gene mutant form inhibits the reaction [fluxapyroxad analog results in increased DNA synthesis involved in DNA replication], in Hepatocytes, Cells, Cultured (PMID 32027962)
- fluxapyroxad analog results in increased negative regulation of ATP biosynthetic process, in Microsomes, Liver (PMID 32027962)
